Reaction catalysed:
- ADP-D-glycero-beta-D-manno-heptose = ADP-L-glycero-beta-D-manno-heptose
Rhea reactions: ADP-D-glycero-beta-D-manno-heptose = ADP-L-glycero-beta-D-manno-heptose (RHEA:17577)
Cofactors recorded on its proteins: NADP(+) (158), NAD(+) (1)
Pathways recorded on its proteins:
- Nucleotide-sugar biosynthesis; ADP-L-glycero-beta-D-manno-heptose biosynthesis; ADP-L-glycero-beta-D-manno-heptose from D-glycero-beta-D-manno-heptose 7-phosphate (158)
- Bacterial outer membrane biogenesis; LPS core biosynthesis (19)
- Bacterial outer membrane biogenesis; LOS core biosynthesis (5)

Swiss-Prot proteins (158 in 158 organisms):
- Actinobacillus pleuropneumoniae serotype 3 (strain JL03): hldD (B0BSD7)
- Actinobacillus pleuropneumoniae serotype 5b (strain L20): hldD (A3N308)
- Actinobacillus pleuropneumoniae serotype 7 (strain AP76): hldD (B3GYT6)
- Actinobacillus succinogenes (strain ATCC 55618 / DSM 22257 / CCUG 43843 / 130Z): hldD (A6VLD2)
- Aeromonas hydrophila subsp. hydrophila (strain ATCC 7966 / DSM 30187 / BCRC 13018 / CCUG 14551 / JCM 1027 / KCTC 2358 / NCIMB 9240 / NCTC 8049): hldD (A0KQV3)
- Aeromonas salmonicida (strain A449): hldD (A4SHC0)
- Albidiferax ferrireducens (strain ATCC BAA-621 / DSM 15236 / T118) (Rhodoferax ferrireducens): hldD (Q21Y60)
- Aliivibrio fischeri (strain ATCC 700601 / ES114) (Vibrio fischeri): hldD (Q5E8J9)
- Aliivibrio fischeri (strain MJ11) (Vibrio fischeri): hldD (B5FFS9)
- Alkalilimnicola ehrlichii (strain ATCC BAA-1101 / DSM 17681 / MLHE-1): hldD (Q0A4T8)
- Aromatoleum aromaticum (strain DSM 19018 / LMG 30748 / EbN1) (Azoarcus sp. (strain EbN1)): hldD (Q5P2S1)
- Azoarcus olearius: hldD (A1KBH4)
- Bordetella avium (strain 197N): hldD (Q2L2R8)
- Bordetella bronchiseptica (strain ATCC BAA-588 / NCTC 13252 / RB50) (Alcaligenes bronchisepticus): hldD (Q7WGU9)
- Bordetella parapertussis (strain 12822 / ATCC BAA-587 / NCTC 13253): hldD (Q7W609)
- Bordetella pertussis (strain Tohama I / ATCC BAA-589 / NCTC 13251): hldD (Q7VZF5)
- Bordetella petrii (strain ATCC BAA-461 / DSM 12804 / CCUG 43448 / CIP 107267 / Se-1111R): hldD (A9IJJ7)
- Brachyspira hyodysenteriae (strain ATCC 49526 / WA1): hldD (C0QZ84)
- Burkholderia ambifaria (strain ATCC BAA-244 / DSM 16087 / CCUG 44356 / LMG 19182 / AMMD) (Burkholderia cepacia (strain AMMD)): hldD (Q0BH85)
- Burkholderia ambifaria (strain MC40-6): hldD (B1YV41)
- Burkholderia cenocepacia (strain ATCC BAA-245 / DSM 16553 / LMG 16656 / NCTC 13227 / J2315 / CF5610) (Burkholderia cepacia (strain J2315)): hldD (B4EB34)
- Burkholderia cenocepacia (strain HI2424): hldD (A0K5M9)
- Burkholderia lata (strain ATCC 17760 / DSM 23089 / LMG 22485 / NCIMB 9086 / R18194 / 383): hldD (Q39IF3)
- Burkholderia mallei (strain ATCC 23344): hldD (Q62M34)
- Burkholderia mallei (strain NCTC 10229): hldD (A2S4R1)
- Burkholderia mallei (strain NCTC 10247): hldD (A3MHP7)
- Burkholderia mallei (strain SAVP1): hldD (A1V6L4)
- Burkholderia multivorans (strain ATCC 17616 / 249): hldD (A9ADU8)
- Burkholderia orbicola (strain AU 1054): hldD (Q1BY20)
- Burkholderia orbicola (strain MC0-3): hldD (B1JXS7)
- Burkholderia pseudomallei (strain 1026b): hldD (I1WGR6)
- Burkholderia pseudomallei (strain 1106a): hldD (A3NXW3)
- Burkholderia pseudomallei (strain 1710b): hldD (Q3JPY8)
- Burkholderia pseudomallei (strain 668): hldD (A3NC24)
- Burkholderia pseudomallei (strain K96243): hldD (P0DMK5)
- Burkholderia thailandensis (strain ATCC 700388 / DSM 13276 / CCUG 48851 / CIP 106301 / E264): hldD (Q2SY18)
- Burkholderia vietnamiensis (strain G4 / LMG 22486) (Burkholderia cepacia (strain R1808)): hldD (A4JCI2)
- Chromobacterium violaceum (strain ATCC 12472 / DSM 30191 / JCM 1249 / CCUG 213 / NBRC 12614 / NCIMB 9131 / NCTC 9757 / MK): hldD (Q7NTL6)
- Chromohalobacter israelensis (strain ATCC BAA-138 / DSM 3043 / CIP 106854 / NCIMB 13768 / 1H11) (Chromohalobacter salexigens): hldD (Q1R1N5)
- Citrobacter koseri (strain ATCC BAA-895 / CDC 4225-83 / SGSC4696): hldD (A8ARK8)
- Cronobacter sakazakii (strain ATCC BAA-894) (Enterobacter sakazakii): hldD (A7MQ91)
- Cupriavidus metallidurans (strain ATCC 43123 / DSM 2839 / NBRC 102507 / CH34) (Ralstonia metallidurans): hldD (Q1LQG2)
- Cupriavidus necator (strain ATCC 17699 / DSM 428 / KCTC 22496 / NCIMB 10442 / H16 / Stanier 337) (Ralstonia eutropha): hldD (Q0KDH0)
- Cupriavidus pinatubonensis (strain JMP 134 / LMG 1197) (Cupriavidus necator (strain JMP 134)): hldD (Q46Y59)
- Cupriavidus taiwanensis (strain DSM 17343 / BCRC 17206 / CCUG 44338 / CIP 107171 / LMG 19424 / R1) (Ralstonia taiwanensis (strain LMG 19424)): hldD (B3R3C0)
- Dechloromonas aromatica (strain RCB): hldD (Q47GJ3)
- Edwardsiella ictaluri (strain 93-146): hldD (C5BB97)
- Enterobacter sp. (strain 638): hldD (A4W527)
- Erwinia tasmaniensis (strain DSM 17950 / CFBP 7177 / CIP 109463 / NCPPB 4357 / Et1/99): hldD (B2VL47)
- Escherichia coli (strain 55989 / EAEC): hldD (B7L745)
- Escherichia coli (strain ATCC 8739 / DSM 1576 / NBRC 3972 / NCIMB 8545 / WDCM 00012 / Crooks): hldD (B1IZH2)
- Escherichia coli (strain K12 / DH10B): hldD (B1X953)
- Escherichia coli (strain K12 / MC4100 / BW2952): hldD (C4ZXL1)
- Escherichia coli (strain K12): hldD (P67910)
- Escherichia coli (strain SE11): hldD (B6I3J9)
- Escherichia coli (strain SMS-3-5 / SECEC): hldD (B1LK58)
- Escherichia coli (strain UTI89 / UPEC): hldD (Q1R4X2)
- Escherichia coli O127:H6 (strain E2348/69 / EPEC): hldD (B7ULH4)
- Escherichia coli O139:H28 (strain E24377A / ETEC): hldD (A7ZTH2)
- Escherichia coli O157:H7: hldD (P67911)
- Escherichia coli O157:H7 (strain EC4115 / EHEC): hldD (B5YWC0)
- Escherichia coli O17:K52:H18 (strain UMN026 / ExPEC): hldD (B7NES6)
- Escherichia coli O1:K1 / APEC: hldD (A1AHF5)
- Escherichia coli O45:K1 (strain S88 / ExPEC): hldD (B7MFI2)
- Escherichia coli O6:H1 (strain CFT073 / ATCC 700928 / UPEC): hldD (Q8FCA0)
- Escherichia coli O6:K15:H31 (strain 536 / UPEC): hldD (Q0TBI8)
- Escherichia coli O7:K1 (strain IAI39 / ExPEC): hldD (B7NPC7)
- Escherichia coli O8 (strain IAI1): hldD (B7M4A5)
- Escherichia coli O81 (strain ED1a): hldD (B7N1S3)
- Escherichia coli O9:H4 (strain HS): hldD (A8A683)
- Escherichia fergusonii (strain ATCC 35469 / DSM 13698 / CCUG 18766 / IAM 14443 / JCM 21226 / LMG 7866 / NBRC 102419 / NCTC 12128 / CDC 0568-73): hldD (B7LVH8)
- Fusobacterium nucleatum subsp. nucleatum (strain ATCC 25586 / DSM 15643 / BCRC 10681 / CIP 101130 / JCM 8532 / KCTC 2640 / LMG 13131 / VPI 4355): hldD (Q8RIA5)
- Glaesserella parasuis serovar 5 (strain SH0165) (Haemophilus parasuis): hldD (B8F727)
- Haemophilus ducreyi (strain 35000HP / ATCC 700724): hldD (Q7VKK8)
- Haemophilus influenzae (strain 86-028NP): hldD (Q4QLI0)
- Haemophilus influenzae (strain ATCC 51907 / DSM 11121 / KW20 / Rd): hldD (P45048)
- Haemophilus influenzae (strain PittGG): hldD (A5UIN9)
- Hamiltonella defensa subsp. Acyrthosiphon pisum (strain 5AT): hldD (C4K8I6)
- Histophilus somni (strain 129Pt) (Haemophilus somnus): hldD (Q0I569)
- Histophilus somni (strain 2336) (Haemophilus somnus): hldD (B0UWU3)
- Hydrogenovibrio crunogenus (strain DSM 25203 / XCL-2) (Thiomicrospira crunogena): hldD (Q31FG4)
- Klebsiella pneumoniae: hldD (Q9XCA1)
- Klebsiella pneumoniae subsp. pneumoniae (strain ATCC 700721 / MGH 78578): hldD (A6TFL4)
- Klebsiella variicola (strain 342) (Klebsiella pneumoniae): hldD (B5XTI2)
- Mannheimia succiniciproducens (strain KCTC 0769BP / MBEL55E): hldD (Q65WA7)
- Marinobacter nauticus (strain ATCC 700491 / DSM 11845 / VT8) (Marinobacter aquaeolei): hldD (A1TYR6)
- Mesorhizobium japonicum (strain LMG 29417 / CECT 9101 / MAFF 303099) (Mesorhizobium loti (strain MAFF 303099)): hldD (Q98I52)
- Neisseria gonorrhoeae: hldD (Q51061)
- Neisseria gonorrhoeae (strain ATCC 700825 / FA 1090): hldD (Q5F9J0)
- Neisseria meningitidis serogroup A / serotype 4A (strain DSM 15465 / Z2491): hldD (Q9JQX8)
- Neisseria meningitidis serogroup B (strain ATCC BAA-335 / MC58): hldD (Q9K002)
- Neisseria meningitidis serogroup C (strain 053442): hldD (A9M3Q7)
- Neisseria meningitidis serogroup C / serotype 2a (strain ATCC 700532 / DSM 15464 / FAM18): hldD (A1KT78)
- Nitratidesulfovibrio vulgaris (strain ATCC 29579 / DSM 644 / CCUG 34227 / NCIMB 8303 / VKM B-1760 / Hildenborough) (Desulfovibrio vulgaris): hldD (Q72ET7)
- Nitratidesulfovibrio vulgaris (strain DP4) (Desulfovibrio vulgaris): hldD (A1VGB0)
- Nitrosococcus oceani (strain ATCC 19707 / BCRC 17464 / JCM 30415 / NCIMB 11848 / C-107): hldD (Q3J7X9)
- Paraburkholderia phymatum (strain DSM 17167 / CIP 108236 / LMG 21445 / STM815) (Burkholderia phymatum): hldD (B2JF12)
- Paraburkholderia phytofirmans (strain DSM 17436 / LMG 22146 / PsJN) (Burkholderia phytofirmans): hldD (B2T625)
- Paraburkholderia xenovorans (strain LB400): hldD (Q13VD0)
- Pasteurella multocida (strain Pm70): hldD (Q9CL97)
- Pectobacterium atrosepticum (strain SCRI 1043 / ATCC BAA-672) (Erwinia carotovora subsp. atroseptica): hldD (Q6DAT7)
- Pectobacterium carotovorum subsp. carotovorum (strain PC1): hldD (C6DIA9)
- Photorhabdus laumondii subsp. laumondii (strain DSM 15139 / CIP 105565 / TT01) (Photorhabdus luminescens subsp. laumondii): hldD (Q7MY46)
- Polaromonas naphthalenivorans (strain CJ2): hldD (A1VR25)
- Polaromonas sp. (strain JS666 / ATCC BAA-500): hldD (Q12CM2)
- Polynucleobacter necessarius subsp. necessarius (strain STIR1): hldD (B1XVP6)
- Proteus mirabilis (strain HI4320): hldD (B4F132)
- Pseudomonas aeruginosa (strain ATCC 15692 / DSM 22644 / CIP 104116 / JCM 14847 / LMG 12228 / 1C / PRS 101 / PAO1): hldD (Q9HYQ8)
- Pseudomonas aeruginosa (strain UCBPP-PA14): hldD (Q02QH1)
- Pseudomonas paraeruginosa (strain DSM 24068 / PA7) (Pseudomonas aeruginosa (strain PA7)): hldD (A6V291)
- Psychromonas ingrahamii (strain DSM 17664 / CCUG 51855 / 37): hldD (A1SRT6)
- Ralstonia nicotianae (strain ATCC BAA-1114 / GMI1000) (Ralstonia solanacearum): hldD (Q8Y0X8)
- Ralstonia pickettii (strain 12J): hldD (B2U894)
- Salmonella agona (strain SL483): hldD (B5EXC5)
- Salmonella arizonae (strain ATCC BAA-731 / CDC346-86 / RSK2980): hldD (A9MKQ6)
- Salmonella choleraesuis (strain SC-B67): hldD (Q57IC3)
- Salmonella dublin (strain CT_02021853): hldD (B5FLI8)
- Salmonella enteritidis PT4 (strain P125109): hldD (B5R5E3)
- Salmonella gallinarum (strain 287/91 / NCTC 13346): hldD (B5RGG8)
- Salmonella heidelberg (strain SL476): hldD (B4T9A3)
- Salmonella newport (strain SL254): hldD (B4SXC1)
- Salmonella paratyphi A (strain AKU_12601): hldD (B5BHZ3)
- Salmonella paratyphi A (strain ATCC 9150 / SARB42): hldD (Q5PC05)
- Salmonella paratyphi B (strain ATCC BAA-1250 / SPB7): hldD (A9MVL2)
- Salmonella paratyphi C (strain RKS4594): hldD (C0Q1V2)
- Salmonella schwarzengrund (strain CVM19633): hldD (B4TZW1)
- Salmonella typhi: hldD (P67913)
- Salmonella typhimurium (strain LT2 / SGSC1412 / ATCC 700720): hldD (P67912)
- Serratia proteamaculans (strain 568): hldD (A8GLC8)
- Shewanella frigidimarina (strain NCIMB 400): hldD (Q07W60)
- Shewanella loihica (strain ATCC BAA-1088 / PV-4): hldD (A3QJB2)
- Shewanella piezotolerans (strain WP3 / JCM 13877): hldD (B8CVJ3)
- Shigella boydii serotype 18 (strain CDC 3083-94 / BS512): hldD (B2U5D7)
- Shigella boydii serotype 4 (strain Sb227): hldD (Q31V04)
- Shigella dysenteriae serotype 1 (strain Sd197): hldD (Q329N6)
- Shigella flexneri: hldD (Q83PP2)
- Shigella flexneri serotype 5b (strain 8401): hldD (Q0SYE8)
- Shigella sonnei (strain Ss046): hldD (Q3YVY3)
- Sodalis glossinidius (strain morsitans): hldD (Q2NQV7)
- Syntrophotalea carbinolica (strain DSM 2380 / NBRC 103641 / GraBd1) (Pelobacter carbinolicus): hldD (Q3A8K5)
- Thiobacillus denitrificans (strain ATCC 25259 / T1): hldD (Q3SK74)
- Vibrio campbellii (strain ATCC BAA-1116): hldD (A7MSM1)
- Vibrio cholerae serotype O1 (strain ATCC 39315 / El Tor Inaba N16961): hldD (Q06963)
- Vibrio cholerae serotype O1 (strain ATCC 39541 / Classical Ogawa 395 / O395): hldD (A5F3Z4)
- Vibrio cholerae serotype O1 (strain M66-2): hldD (C3LQK1)
- Vibrio parahaemolyticus serotype O3:K6 (strain RIMD 2210633): hldD (Q87T56)
- Vibrio vulnificus (strain CMCP6): hldD (Q8DE09)
- Vibrio vulnificus (strain YJ016): hldD (Q7MPN6)
- Yersinia enterocolitica serotype O:8 / biotype 1B (strain NCTC 13174 / 8081): hldD (A1JHX6)
- Yersinia pestis: hldD (Q8ZJN4)
- Yersinia pestis (strain Pestoides F): hldD (A4TSC8)
- Yersinia pestis bv. Antiqua (strain Angola): hldD (A9R683)
- Yersinia pestis bv. Antiqua (strain Antiqua): hldD (Q1C276)
- Yersinia pestis bv. Antiqua (strain Nepal516): hldD (Q1CD11)
- Yersinia pseudotuberculosis serotype I (strain IP32953): hldD (Q66GC7)
- Yersinia pseudotuberculosis serotype IB (strain PB1/+): hldD (B2JYP2)
- Yersinia pseudotuberculosis serotype O:1b (strain IP 31758): hldD (A7FCU3)
- Yersinia pseudotuberculosis serotype O:3 (strain YPIII): hldD (B1JQW4)

This is EC 5.1.3.20, ADP-glyceromanno-heptose 6-epimerase.
Other names: ADP-L-glycero-D-manno-heptose 6-epimerase
Class: Isomerases (EC 5.-.-.-) > Racemases and epimerases (EC 5.1.-.-) > Acting on carbohydrates and derivatives (EC 5.1.3.-)
